Candidate Homo sapiens genes, from OCR of the figure and alias matching: MPEG1, LYST, PAM, LRIT1, SHCBP1

Caption: Visualization of the Flavonoid Metabolic Pathway Involving Key Enzymes and the Heatmap of Metabolite Contents
Paper: In-Depth Exploration of the Coloration Mechanism of Iris dichotoma Pall. via Transcriptomic and Metabolomic Analyses. Yalin Yu, et al. Plants (Basel). 2025 May;14(9). PMC12073270, F5
Pathway figure: In-Depth Exploration of the Coloration Mechanism of Iris dichotoma Pall. via Transcriptomic and Metabolomic Analyses
